N, N-dihydroxytrihomomethionine (cpd24146) in ModelSEED biochemistry

formula C8H16NO4S, charge -1, mass 223.0; SMILES CSCCCCC[C@@H](C(=O)[O-])N(O)O; InChIKey PBLLFERESQOVTJ-ZETCQYMHSA-M

Synonyms: (2S)-2-(dihydroxyamino)-7-(methylsulfanyl)heptanoate; N,N-dihydroxy-L-trihomomethionine

MetaCyc CPD-14050; ChEBI 134667

Formed in:
- NADPH + O2 + H+ + N-hydroxytrihomomethionine => H2O + NADP + N, N-dihydroxytrihomomethionine (rxn23323, EC 1.14.13.-)
- O2 + Reduced flavin + N-hydroxytrihomomethionine <=> H2O + H+ + Flavin + N, N-dihydroxytrihomomethionine (rxn44054)
- O2 + N-hydroxytrihomomethionine + reduced [NADPH--hemoprotein reductase] <=> H2O + H+ + N, N-dihydroxytrihomomethionine + oxidized [NADPH--hemoprotein reductase] (rxn49701)
Consumed in:
- H+ + N, N-dihydroxytrihomomethionine => H2O + CO2 + 6-Methylthiohexanaldoxime (rxn23324, EC 1.14.13.-)